Pathway figure: Metabolism in cones
Paper: Loss of Daylight Vision in Retinal Degeneration: Are Oxidative Stress and Metabolic Dysregulation to Blame?. Claudio Punzo, et al. J Biol Chem. 2012 Jan 13;287(3):1642-1648. PMC3265845, FIGURE 2
Candidate Homo sapiens genes, from OCR of the figure and alias matching: HMOX2, SOD3, SOD2, GPX1, GPX7, GPX4, GPX8, SOD1, MTOR, GPX6, GPX5, GPX3, GPX2

Caption: Metabolism in cones. Photoreceptors are highly active metabolically and require substantial glucose and oxygen, which are supplied by the choroidal vessels via the RPE cells. Lactate may also be released by retinal Müller glia and taken up by photoreceptor cells. Mitochondrial oxidative phosphorylation provides cells with large amounts of ATP for neuronal functions but can also cause an excess of ROS. Removal of ROS requires the actions of the endogenous antioxidative enzymes (superoxide dismutase (SOD), glutathione peroxidase, and catalase) and the natural antioxidant glutathione. The pentose phosphate pathway generates NADPH, which is important for glutathione recycling and lipid synthesis. Sufficient supplies of NADPH, ATP, and the metabolic intermediates ensure rapid macromolecular synthesis, underlying the continuous self-renewal of cone OS. Growth factor signaling, including activation of the insulin receptor, which stimulates mTOR phosphorylation, can positively regulate the key steps of glycolysis. Cones also need NADPH for an early step of the visual cycle, reduction of 11-trans-retinal, which ultimately results in regeneration of 11-cis-retinal. The RPE participates in this cycle, with intermediates cycling between cone OS and the RPE. The major metabolic pathways are highlighted in blue, with the key proteins and molecules of therapeutic interest shown in red.
